CPSF3 (cleavage and polyadenylation specific factor 3, 73kDa)
Signalling relations curated in SPIKE. Organism: Homo sapiens.

Member of: CPSF (complex)
Interacts with: GSTK1 (Y2H) [PMID 17145710, 17353931]; WWOX [PMID 16055720]; PSMC5 (IP) [PMID 16713569]